Pathway figure: Gene expression regulates metabolite homeostasis during the Crabtree effect: Implications for the adaptation and evolution of Metabolism
Paper: Gene expression regulates metabolite homeostasis during the Crabtree effect: Implications for the adaptation and evolution of Metabolism. Douglas L. Rothman, et al. Proc Natl Acad Sci U S A. 2021 Jan 12;118(2):e2014013118. PMC7814475, F2

Caption: Schematic of the supply–demand model of early and late fermentation and mechanisms for maintaining FBP, G6P, and ATP homeostasis during early (Upper) and late (Lower) fermentation under high-glucose aerobic conditions. The glycolytic pathway, the glycogen trehalose/shunt, and FBPase are grouped into a supply–demand pathway. For the supply portion of the pathway, the following enzymes are grouped together: HK, GT and HK; PFK, phosphoglucose isomerase, PFK, and PFK-2/FBPase 2, which regulates the level of the allosteric effector F2,6BP (see SI Appendix, section 3 for a detailed description); and FBPase. The demand pathway, PK, consists of all of the glycolytic enzymes after FBP. Allosteric regulation of each group of enzymes is indicated by dashed lines and arrows. Velocities of each enzyme group are represented by VHK, VPFK, Vshunt, and VPK and are normalized to the velocity through HK in the early fermentation state (VHK1), which is set to 100. (Upper) Early fermentation state (glycogen/trehalose synthesis). Under nitrogen starvation conditions, G6P and FBP concentrations are regulated by storage of the excess flow from glucose into G6P through glycogen synthesis (Vshunt, mechanism 1). ATP consumption due to glycogen synthesis and futile cycling between PFK and FBPase balances ATP synthesis by the demand pathway (VFBPase, mechanism 2). Based on flux-balance analysis, the relative fluxes shown are required to maintain steady-state levels of G6P, FBP, and ATP, in good agreement with experimental measurements (, ). (Upper) Early fermentation state (no glycogen synthesis/trehalose futile cycling). Under conditions when nitrogen sources are present during early fermentation, yeast do not synthesize glycogen and trehalose. The glycolytic flux imbalance is compensated for by inhibition of HK velocity due to an increase in the concentration of the intermediate in the trehalose shunt pathway T6P (mechanism 3) (). ATP homeostasis is maintained through trehalose and futile cycling (mechanism 4) (), which also helps regulate Pi levels allowing the velocity of PK to increase to match the supply velocity. Once these velocities reach steady state, trehalose futile cycling declines. (Lower) Late fermentation state. Changes in gene expression and increased posttranslational enzyme degradation results in suppression of the glycogen/trehalose shunt and FBPase activity. The concentrations of G6P and FBP, and the fluxes through HK and PFK, remain constant, but there is a fivefold drop in the concentrations of the allosteric modulators T6P and F2,6BP (). The predominant glycolytic enzyme isoforms due to gene expression become HK2, PFK2, and PK1 (, , , ). These changes result in enhanced allosteric sensitivity for activation of PK by FBP (mechanism 5) and, due to higher T6P and F2,6BP affinity, compensate for the drop in their concentration maintaining the elasticity of HK at early fermentation levels (mechanism 4) while increasing the elasticity of PFK to F6P (mechanism 6). Additional homeostatic regulation, by balancing the supply and demand relative glycolytic intermediate levels, is provided by F2,6BP (mechanism 7).
